Neuraminidase (gene NA, UniProt P03468, HMDBP14393)

Organism: Influenza A virus (A/Puerto Rico/8/1934(H1N1))
EC: 3.2.1.18
Specific function: Catalyzes the removal of terminal sialic acid residues from viral and cellular glycoconjugates. Cleaves off the terminal sialic acids on the glycosylated HA during virus budding to facilitate virus release. Additionally helps virus spread through the circulation by further removing sialic acids from the cell surface. These cleavages prevent self-aggregation and ensure the efficient spread of the progeny virus from cell to cell. Otherwise, infection would be limited to one round of replication. Described as a receptor-destroying enzyme because it cleaves a terminal sialic acid from the cellular receptors. May facilitate viral invasion of the upper airways by cleaving the sialic acid moieties on the mucin of the airway epithelial cells. Likely to plays a role in the budding process through its association with lipid rafts during intracellular transport. May additionally display a raft-association independent effect on budding. Plays a role in the determination of host range restriction on replication and virulence. Sialidase activity in late endosome/lysosome traffic seems to enhance virus replication.
Domains: Neur (PF00064)

Gene Ontology:
Biological process: receptor-mediated endocytosis of virus by host cell; virion assembly; viral release from host cell; viral genome packaging; uncoating of virus; intracellular transport of viral protein in host cell; induction by virus of host immune response; viral budding from plasma membrane; virion attachment to host cell; viral entry into host cell via membrane fusion with the plasma membrane; carbohydrate metabolic process
Cellular component: host cell plasma membrane; integral to membrane; virion membrane; extracellular region
Molecular function: exo-alpha-(2->8)-sialidase activity; exo-alpha-(2->6)-sialidase activity; exo-alpha-(2->3)-sialidase activity; metal ion binding

References:
PMID 11779399, PMID 15163504, PMID 16192481, PMID 15567494, PMID 15744059, PMID 6927853, PMID 7010182